Pathway figure: Pros and Cons of the Cannabinoid System in Cancer: Focus on Hematological Malignancies
Paper: Pros and Cons of the Cannabinoid System in Cancer: Focus on Hematological Malignancies. Natasha Irrera, et al. Molecules. 2021 Jul;26(13):3866. PMC8270322, F1
Possible Homo sapiens genes, matched automatically to the figure's text: BAX, PIGF, CDK2
Possible Mus musculus genes, matched automatically to the figure's text: Bax, tor, Pigf, Cdk2

Caption: Antitumor mechanisms of CBs.CBs have a pro-apoptotic effect via an action on apoptosis regulators (Bcl-2 and BAX) as well as an effect on oxidative stress. CBs stimulate ceramide generation and cell death in tumor cells but not in normal cells, reduce angiogenesis, and exert an antiproliferative effect acting on the AKT/mTOR pathway. Finally, CBs can stimulate ER stress, thus stimulating both an AMP-activated protein kinase and the calcium/calmodulin-dependent protein kinase, kinase 2, which in turn activates autophagy. Abbreviations: CBs: Cannabinoids; BAX: bcl-2-like protein 4; Bcl-2: B-cell lymphoma 2; VEGF: vascular endothelial growth factor; Ang-2: Angiopoietin-2; PIGF: placental growth factor; AKT/mTOR: Protein kinase B/mechanistic target of rapamycin; ER: Endoplasmic reticulum.
